Organism: Ruegeria pomeroyi (strain ATCC 700808 / DSM 15171 / DSS-3) (Silicibacter pomeroyi)

Sub-pathway: heme A from heme O
Step 1 of 1: Heme A synthase, gene ctaA (SPO2054), UniProt Q5LRS1, EC 1.17.99.9
  Fe(II)-heme o + 2 A + H2O => Fe(II)-heme a + 2 AH2 [RHEA:63388]
  Cofactors: heme b
  Location: Cell membrane; Multi-pass membrane protein
  Evidence for the pathway: by sequence model

Pathway: heme A biosynthesis (porphyrin-containing compound metabolism) in Ruegeria pomeroyi (strain ATCC 700808 / DSM 15171 / DSS-3) (Silicibacter pomeroyi).
